Organism: Homo sapiens

Regulation collected from pathway and interaction resources:
1. AR (Androgen receptor) regulates transcription of [this gene product] [HTRIdb; PMID 20610535]
2. E2F4 (Transcription factor E2F4) regulates transcription of [this gene product] [HTRIdb; PMID 17531812]
3. hsa-miR-125b targets the mRNA of [this gene product] [miRecords; PMID 18056640]
4. Binding partners, no direction known: APP [HPRD, InnateDB; PMID 18387811, 21832049]; DBN1 [HPRD, SPIKE; PMID 12676529, 16189514]; DNM1 [CA1, Cui2007, Wang; PMID 12646135]; GRIA1 [CA1, Cui2007, Wang; PMID 9808459]; GRM1 [CA1, Cui2007, HPRD, Wang; PMID 9808458]; ITPR1 [CA1, Cui2007, HPRD, Wang; PMID 9808459]; PALLD [HINT, HuRI; PMID 33961781]; SHANK1 [CA1, Cui2007, Wang; PMID 10433269]

Intercellular roles and location: extracellular, intracellular, plasma membrane

Target: HOMER2
Identifier: Q9NSB8
Protein name: Homer protein homolog 2